GPBP1 (GC-rich promoter binding protein 1)
Signalling relations curated in SPIKE. Organism: Homo sapiens.

Interacts with: MCRS1 (Y2H) [PMID 19060904]